Reaction: PMF (MNXM01) [side 1] + beta-D-glucosyl-(1->4)-beta-D-mannose (MNXM738880) [side 1] = PMF (MNXM01) [side 2] + beta-D-glucosyl-(1->4)-beta-D-mannose (MNXM738880) [side 2]
Mass and charge balanced. Transport between compartments.

The same reaction in each source database:
- ModelSEED: H+ [outside] + D-Glucosyl-D-mannose [outside] = H+ [inside] + D-Glucosyl-D-mannose [inside]

Names: TRANS-RXNAVI-26524.ce.brachyexp.CPD-221_CPD-221

Source identifiers: ModelSEED rxn29577
MetaNetX MNXR178864
